Text mining of the figure suggests these Homo sapiens genes: CA1, ACR, SNAR-E, COMT

Caption: To identify over-represented pathways, the DAVID software was used to map the input genes onto BioCarta, KEGG, and Reactome pathway databases, separately for the up-regulated (n = 52) and down-regulated (n = 182) genes. The only significant pathway was “REACT_13685: Synaptic Transmission” in the Reactome pathway database (p = 0.011) for the down-regulated genes. Four genes in the input gene list, ie. BCHE, CACNA1B, CACNA1E, and VAMP2, were included in this pathway. (a) Global schema of the pathway, showing that the pathway consists of 3 encapsulated pathway components: “Transmission across Electrical Synapses”, “Transmission across Chemical Synapses” and “Potassium Channels”. (b) Schema of the “Transmission across Chemical Synapses” component, in which all the four input genes are included. This schema shows that this component consists of 5 subcomponents. (c) Schema of a part of the “Neurotransmitter Release Cycle” subcomponent, in which VAMP2 is included as “SNARE complex”. (d) Schema of a part of the “Depolarization of the Presynaptic Terminal Triggers the Opening of Calcium Channels” subcomponent, in which CACNA1B and CACNA1E are included as “Voltage Gated Ca2+ Channel”. (e) Schema of a part of the “Neurotransmitter Clearance in the Synaptic Cleft” subcomponent, in which BCHE is included as “Cholinesterase”.
Paper: Blood-based gene expression signatures of medication-free outpatients with major depressive disorder: integrative genome-wide and candidate gene analyses. Hiroaki Hori, et al. Sci Rep. 2016;6:18776. PMC4700430, F2
Pathway figure: Blood-based gene expression signatures of medication-free outpatients with major depressive disorder: integrative genome-wide and candidate gene analyses
